Organism: Homo sapiens
Category: Metabolic

Summary:
Metabolites of sildenafil are predicted with biotransformer.

Proteins:
Cytochrome P450 3A4 (CYP3A4, P08684)

Compounds and other labels in the diagram:
Liver

References:
PMID 35536252, PMID 11181494, PMID 3460094, PMID 3267210

Pathway: Glasdegib Predicted Metabolism Pathway (SMP0174654)